Reaction: (22S)-22-hydroxycampesterol + NADP(+) + H2O = H(+) + campesterol + O2 + NADPH
Mass and charge balanced.
Compounds:
- (22S)-22-hydroxycampesterol (MNXM1371627; chebi:72331), C28H48O2, charge 0, SMILES CC(C)[C@H](C)C[C@H](O)[C@@H](C)[C@H]1CC[C@H]2[C@@H]3CC=C4C[C@@H](O)CC[C@]4(C)[C@H]3CC[C@]12C
- NADP(+) (MNXM5; chebi:58349), C21H25N7O17P3, charge -3, SMILES NC(=O)C1=CC=C[N+]([C@@H]2O[C@H](COP(=O)([O-])OP(=O)([O-])OC[C@H]3O[C@@H](N4C=NC5=C4N=CN=C5N)[C@H](OP(=O)([O-])[O-])[C@@H]3O)[C@@H](O)[C@H]2O)=C1
- H2O (WATER; mnx:WATER), H2O, charge 0, SMILES [H]O[H]
- H(+) (MNXM1; mnx:PROTON), H, charge 1, SMILES [H+]
- campesterol (MNXM731577; chebi:28623), C28H48O, charge 0, SMILES CC(C)[C@H](C)CC[C@@H](C)[C@H]1CC[C@H]2[C@@H]3CC=C4C[C@@H](O)CC[C@]4(C)[C@H]3CC[C@]12C
- O2 (MNXM735438; chebi:15379), O2, charge 0, SMILES O=O
- NADPH (MNXM738702; chebi:57783), C21H26N7O17P3, charge -4, SMILES NC(=O)C1=CN([C@@H]2O[C@H](COP(=O)([O-])OP(=O)([O-])OC[C@H]3O[C@@H](N4C=NC5=C4N=CN=C5N)[C@H](OP(=O)([O-])[O-])[C@@H]3O)[C@@H](O)[C@H]2O)C=CC1

The same reaction in each source database:
- SABIO-RK: NADPH + O2 + Campesterol = H2O + NADP+ + 22alpha-Hydroxy-campesterol
- ModelSEED: NADPH + O2 + H+ + Campesterol = H2O + NADP + 22alpha-Hydroxy-campesterol

Names: Campesterol,NADPH:brassinosteroid C22alpha-hydroxylase; R07445
EC numbers: 1.14.13; 1.14.13.-
Source identifiers: SABIO-RK 12698, ModelSEED rxn07278
MetaNetX MNXR198240
